HERC2P3
Organism: Homo sapiens
Identifier: Q9BVR0
Protein name: Putative HERC2-like protein 3

Regulation collected from pathway and interaction resources:
E2F4 (Transcription factor E2F4) regulates transcription of HERC2P3 [HTRIdb; PMID 17531812]

Intercellular roles and location: intracellular